Curated chemical-gene interactions, Comparative Toxicogenomics Database
Organism: Mus musculus

Effects on cell and tissue processes:
- obeticholic acid inhibits the reaction [[senecionine affects bile acid metabolic process] which results in increased abundance of the compound], in Liver (PMID 38703205)
- [procymidone affects bile acid metabolic process] which results in decreased abundance of the compound, in Serum (PMID 36764477)
- [senecionine affects bile acid metabolic process] which results in decreased abundance of the compound, in Bile (PMID 38703205)
- [senecionine affects bile acid metabolic process] which results in increased abundance of the compound, in Serum (PMID 38703205)
- [senecionine affects bile acid metabolic process] which results in increased abundance of the compound, in Liver (PMID 38703205)

Compound: Cholic Acids (MeSH D002793)
